Reaction: L-PGDS + Amyloid-beta protein 25-35 <-> Enzyme-ligand complex (SABIO-RK)

Homo sapiens: prostaglandin-D synthase (EC 5.3.99.2), APP (P05067), PTGDS (P41222). Source: Lipocalin-type prostaglandin D synthase/beta-trace is a major amyloid beta-chaperone in human cerebrospinal fluid (PMID 17404210).
  L-PGDS + Amyloid-beta protein 25-35 => Enzyme-ligand complex; tissue cerebrospinal fluid
  Amyloid-beta protein 25-35 + L-PGDS => Enzyme-ligand complex; tissue cerebrospinal fluid